Carbohydrate degradation in Bacillus cereus (strain ZK / E33L)

Class: Carbohydrate degradation

Member: 5-deoxyribose 1-phosphate isomerase, gene drdI (BCE33L0319), UniProt Q63GN3, EC 5.3.1.-
  5-deoxy-alpha-D-ribose 1-phosphate => 5-deoxy-D-ribulose 1-phosphate [RHEA:61296]
  Function: Catalyzes the isomerization of 5-deoxy-alpha-D-ribose 1-phosphate to 5-deoxy-D-ribulose 1-phosphate, as part of a 5-deoxyribose salvage pathway that recycles this toxic radical SAM enzyme by-product to mainstream metabolites.
  Evidence for the pathway: by sequence model
